# (3S)-2,3-epoxy-2,3-dihydrosqualene mutase (cyclizing, beta-amyrin-forming)
KEGG reaction R06469

[Equation]
(S)-2,3-Epoxysqualene <=> beta-Amyrin

[Compounds]
(S)-2,3-Epoxysqualene (C01054, C30H50O)
beta-Amyrin (C08616, C30H50O)

[Substrate-product pairs]
(S)-2,3-Epoxysqualene / beta-Amyrin (RC01863)

[Pathways]
Sesquiterpenoid and triterpenoid biosynthesis (map00909)
Biosynthesis of various plant secondary metabolites (map00999)
Metabolic pathways (map01100)
Biosynthesis of secondary metabolites (map01110)

[Modules]
QS-7 biosynthesis, 2,3-epoxysqualene => QS-7 (M00971)

[Enzymes]
beta-amyrin synthase (EC 5.4.99.39)

[Orthologs]
beta-amyrin synthase (LUP4, K15813): Arabidopsis BAS
lupeol synthase 2 (LUP2, K15815): Arabidopsis LUP2
alpha/beta-amyrin synthase (PSM, K20658)
delta/alpha/beta-amyrin synthase (TTS2, K21928)
